MNXR200376: reaction in the MetaNetX namespace

Reaction: an L-arginyl-[tRNAArg] (MNXM162827) + AMP (MNXM728294) = L-arginyl-AMP (MNXM747805) + a tRNAArg (MNXM90751)
Not balanced or not checked.
Compounds:
- an L-arginyl-[tRNAArg] (MNXM162827; metacycM:Charged-ARG-tRNAs), C34H48N15O22P3*, charge -1, SMILES [*]OP(=O)([O-])OC[C@H]1O[C@@H](N2C=CC(N)=NC2=O)[C@H](O)[C@@H]1OP(=O)([O-])OC[C@H]1O[C@@H](N2C=CC(N)=NC2=O)[C@H](O)[C@@H]1OP(=O)([O-])OC[C@H]1O[C@@H](N2C=NC3=C(N)N=CN=C32)[C@H](OC(=O)[C@@H]([NH3+])CCCNC(N)=[NH2+])[C@@H]1O
- AMP (MNXM728294; chebi:456215), C10H12N5O7P, charge -2, SMILES NC1=NC=NC2=C1N=CN2[C@@H]1O[C@H](COP(=O)([O-])[O-])[C@@H](O)[C@H]1O
- L-arginyl-AMP (MNXM747805; chebi:144944), C16H27N9O8P, charge 1, SMILES NC(=[NH2+])NCCC[C@H]([NH3+])C(=O)OP(=O)([O-])OC[C@H]1O[C@@H](N2C=NC3=C2N=CN=C3N)[C@H](O)[C@@H]1O
- a tRNAArg (MNXM90751; metacycM:ARG-tRNAs), C28H34N11O21P3*, charge -3, SMILES [*]OP(=O)([O-])OC[C@H]1O[C@@H](N2C=CC(N)=NC2=O)[C@H](O)[C@@H]1OP(=O)([O-])OC[C@H]1O[C@@H](N2C=CC(N)=NC2=O)[C@H](O)[C@@H]1OP(=O)([O-])OC[C@H]1O[C@@H](N2C=NC3=C(N)N=CN=C32)[C@H](O)[C@@H]1O

The same reaction in each source database:
- MetaCyc RXN-23905: (L-arginyl)adenylate + a tRNAArg => an L-arginyl-[tRNAArg] + AMP + H+
